GalS regulon
Escherichia coli K-12 MG1655, RegulonDB 14.5

The "Galactose isorepressor," GalS, is a DNA-binding transcription factor that represses transcription of the operons involved in transport and catabolism of D-galactose . Synthesis of these operons is induced when E. coli is grown in the presence of the inducer (D-galactose) and the absence glucose GalS is negatively autoregulated, and its expression is increased in the presence of inducer and glucose. On the other hand, GalS is highly homologous in its amino acid sequence to GalR (55% identical and 88% similar); apparently both act together and are capable of cross-talking to regulate expression of the gal regulon. For this reason these regulators bind the same operators, in the cis regulatory regions, with different affinities. In the presence of an inductor, GalS undergoes a conformational change that reduces its affinity for the operator.

Encoded by: galS
Also called: MglD; GalS
Active forms: GalS, GalS-D-galactose
Effectors that activate it: D-galactose
Regulator type: transcription factor
Targets: 9 genes (0 activated, 8 repressed, 1 both)
Site symmetry: inverted-repeat
Sequences: binding site in capitals, flanks in lower case

Regulated transcription units and genes:
- galP (promoter galPp, sigma70): galP, galactose:H+ symporter
    repressor when bound to D-galactose, site atcatcacaaCTGAAACCGATTACACcaaccacaac at -243.5 from the transcription start; confirmed evidence (automated inference based on similarity to consensus sequences; binding of purified proteins; site mutation). PMID 19007420
    repressor when bound to D-galactose, site ttattcggttTTCACAGTTGTTACATttcttttcag at -178.5 from the transcription start; confirmed evidence (automated inference based on similarity to consensus sequences; binding of purified proteins; site mutation). PMID 19007420
    repressor when bound to D-galactose, site agacaaagatTTGTAATATTTTCATAttattattcg at -207.5 from the transcription start; strong evidence (automated inference based on similarity to consensus sequences; binding of purified proteins). PMID 19007420
    repressor when bound to D-galactose, site tgatgatataACTCAATTATTTTCATgcacttaaat at -107.5 from the transcription start; confirmed evidence (automated inference based on similarity to consensus sequences; binding of purified proteins; site mutation). PMID 19007420
    repressor, site cctggatatcGGTGTAATTGCTGGCGcactgccgtt at 136.5 from the transcription start; confirmed evidence (binding of purified proteins; site mutation; gene expression analysis). PMID 17630975, 19007420, 8982002, 7934815
    repressor, site ataaatgttaGTGTAAGCGATTACACtgatgtgatt at -61.5 from the transcription start; confirmed evidence (binding of purified proteins; site mutation; gene expression analysis). PMID 17630975, 19007420, 8982002, 7934815
- galETK (promoter galEp, sigma38): galE, UDP-glucose 4-epimerase; galT, galactose-1-phosphate uridylyltransferase; galK, galactokinase
    repressor, site tctggttaccGGTGGTAGCGGTTACAttggaagtca at 52.5 from the transcription start; strong evidence (a person inferred or reviewed a computer inference of sequence function based on similarity to a consensus sequence.; binding of purified proteins; gene expression analysis). PMID 1619663, 17630975, 35694815, 8982002, 7934815, 8416900
    repressor, site ctaaattcttGTGTAAACGATTCCACtaatttattc at -60.5 from the transcription start; strong evidence (a person inferred or reviewed a computer inference of sequence function based on similarity to a consensus sequence.; binding of purified proteins; gene expression analysis). PMID 17630975, 35694815, 8982002, 1619663, 7934815, 8416900
- mglBAC (promoter mglBp2, sigma38): mglB, D-galactose/methyl-galactoside ABC transporter periplasmic binding protein; mglA, D-galactose/methyl-galactoside ABC transporter ATP binding subunit; mglC, D-galactose/methyl-galactoside ABC transporter membrane subunit
    repressor, site aaatcaggcgATGTAACCGCTTTCAAtctgtgagtg at -59.5 from the transcription start; weak evidence (a person inferred or reviewed a computer inference of sequence function based on similarity to a consensus sequence.; gene expression analysis). PMID 1619663, 17630975, 35694815, 8982002, 7934815, 8416900, 8729576
- galS (promoter galSp, sigma70): galS, DNA-binding transcriptional dual regulator GalS
    repressor, site aacaaaacggCTGTAACCGTTTCCATtgctgtgact at -61.5 from the transcription start; weak evidence (binding of cellular extracts; gene expression analysis). PMID 17630975, 35694815, 8416900
    repressor, site tggcgtctctGTGGCAACGGTTTCCCgggtgctcaa at 92.5 from the transcription start; weak evidence (binding of cellular extracts; gene expression analysis). PMID 17630975, 35694815, 8416900
- galE (promoter galEp1, sigma70): galE, UDP-glucose 4-epimerase
    repressor, site ctaaattcttGTGTAAACGATTCCACtaatttattc at -60.5 from the transcription start; strong evidence (a person inferred or reviewed a computer inference of sequence function based on similarity to a consensus sequence.; binding of purified proteins; gene expression analysis). PMID 17630975, 35694815, 8982002, 1619663, 7934815, 8416900
    repressor, site tctggttaccGGTGGTAGCGGTTACAttggaagtca at 52.5 from the transcription start; strong evidence (a person inferred or reviewed a computer inference of sequence function based on similarity to a consensus sequence.; binding of purified proteins; gene expression analysis). PMID 1619663, 17630975, 35694815, 8982002, 7934815, 8416900
- galE (promoter galEp2, sigma70): galE, UDP-glucose 4-epimerase
    activator when bound to D-galactose, site ctaaattcttGTGTAAACGATTCCACtaatttattc at -55.5 from the transcription start; strong evidence (a person inferred or reviewed a computer inference of sequence function based on similarity to a consensus sequence.; binding of purified proteins; gene expression analysis). PMID 17630975, 35694815, 8982002, 1619663, 7934815, 8416900
    repressor, site ctaaattcttGTGTAAACGATTCCACtaatttattc at -55.5 from the transcription start; strong evidence (a person inferred or reviewed a computer inference of sequence function based on similarity to a consensus sequence.; binding of purified proteins; gene expression analysis). PMID 17630975, 35694815, 8982002, 1619663, 7934815, 8416900
    repressor, site tctggttaccGGTGGTAGCGGTTACAttggaagtca at 57.5 from the transcription start; strong evidence (a person inferred or reviewed a computer inference of sequence function based on similarity to a consensus sequence.; binding of purified proteins; gene expression analysis). PMID 1619663, 17630975, 35694815, 7934815, 8416900, 8982002
- mglBAC (promoter mglBp, sigma70): mglB, D-galactose/methyl-galactoside ABC transporter periplasmic binding protein; mglA, D-galactose/methyl-galactoside ABC transporter ATP binding subunit; mglC, D-galactose/methyl-galactoside ABC transporter membrane subunit
    repressor, site aaatcaggcgATGTAACCGCTTTCAAtctgtgagtg at -59.5 from the transcription start; weak evidence (a person inferred or reviewed a computer inference of sequence function based on similarity to a consensus sequence.; gene expression analysis). PMID 1619663, 17630975, 35694815, 8982002, 7934815, 8416900, 8729576
- galR (promoter galRp, sigma70): galR, DNA-binding transcriptional dual regulator GalR
    repressor when bound to D-galactose, site cactgaaagaATGTAAGCGTTTACCCactaaggtat at 8.5 from the transcription start; weak evidence (a person inferred or reviewed a computer inference of sequence function based on similarity to a consensus sequence.; gene expression analysis). PMID 17630975
